intrinsic prothrombin activation pathway
Signed pathway graph from BioCarta. Organism: Homo sapiens.

- Ca2+ activates or gives rise to (+) F Xa 0-0; F IXa 0-0; F XIa 0-0; F VIIIa 0-0
- ATIII inhibits (-) F IXa 0-0; F XIa 0-0
- SERPING1 inhibits (-) KLKB1 0-0; F XIIa 0-0
- collagen IV activates or gives rise to (+) F XIIa 0-0
- collagen IV activates transcription of (+) PF3
- F10 activates or gives rise to (+) F Xa 0-0
- F11 activates or gives rise to (+) F XIa 0-0
- F12 activates or gives rise to (+) F XIIa 0-0
- F5 activates or gives rise to (+) F Va 0-0
- F8 activates or gives rise to (+) F VIIIa 0-0
- F9 activates or gives rise to (+) F IXa 0-0
- KNG1 activates or gives rise to (+) HKa 0-0
- Prothrombin activates or gives rise to (+) F2 0-0
- prekallikrein B activates or gives rise to (+) KLKB1 0-0
- response to wounding activates or gives rise to (+) F XIIa 0-0
- F2 0-0 activates or gives rise to (+) F Va 0-0
- Thrombin/Thrombin receptor is a complex of F2R, F2 0-0
- Thrombin/Thrombin receptor activates or gives rise to (+) Protein C/Protein S
- Protein C/Protein S inhibits (-) F Va 0-0
- Thrombin/Fibrin is a complex of ATIII, F2 0-0, Fibrinogen
- F IXa 0-0 activates or gives rise to (+) F Xa 0-0; F VIIIa 0-0
- F Xa/F VIIIa/PF3 is a complex of PF3, F VIIIa 0-0, F Xa 0-0
- F Xa/F VIIIa/PF3/F Va is a complex of F Va 0-0, F Xa/F VIIIa/PF3
- F Xa/F VIIIa/PF3/F Va activates or gives rise to (+) F2 0-0
- F XIIa 0-0 activates or gives rise to (+) KLKB1 0-0; F XIa 0-0
- F XIa 0-0 activates or gives rise to (+) F IXa 0-0
- KLKB1 0-0 activates or gives rise to (+) HKa 0-0; F XIIa 0-0

Genes (12): F10, F11, F12, F2, F2R, F5, F8, F9, KLKB1, KNG1, SERPINC1, SERPING1